Organism: Homo sapiens
Source: CollecTRI2
Regulator class: transcription cofactor
Content: signed links from curated resources and from text mining of abstracts (ExTRI2); counts in brackets are statements of an increase or a decrease

Activated targets (6):
- AHR (aryl hydrocarbon receptor): ExTRI2; PMID 35678668
- CTSL (cathepsin L): ExTRI2; PMID 28255090
- EGFR (epidermal growth factor receptor): ExTRI2; PMID 10531381
- PGR (progesterone receptor): ExTRI2; PMID 15367689
- TP53 (tumor protein p53): ExTRI2; PMID 8901595, 10760570
- YDJC (YdjC chitooligosaccharide deacetylase homolog): ExTRI2; PMID 34279042

Repressed targets (15):
- TRIM21 (tripartite motif containing 21): ExTRI2 (0 up, 3 down); PMID 36502938
- CLDN1 (claudin 1): ExTRI2; PMID 29969176
- APOB (apolipoprotein B): ExTRI2; PMID 30614547
- CXCL8 (C-X-C motif chemokine ligand 8): ExTRI2; PMID 32334614
- IL6 (interleukin 6): ExTRI2; PMID 32334614
- CDKN2B (cyclin dependent kinase inhibitor 2B): ExTRI2; PMID 29969176
- GSK3B (glycogen synthase kinase 3 beta): ExTRI2; PMID 32268166
- CHEK1 (checkpoint kinase 1): ExTRI2 (0 up, 2 down); PMID 19664228, 18946090
- STAT3 (signal transducer and activator of transcription 3): ExTRI2; PMID 36502938
- CDKN1B (cyclin dependent kinase inhibitor 1B): ExTRI2 (3 up, 1 down); PMID 30113882
- CCL2 (C-C motif chemokine ligand 2): ExTRI2; PMID 32334614
- CACNA1B (calcium voltage-gated channel subunit alpha1 B): ExTRI2; PMID 24566975, 25483588
- IL1B (interleukin 1 beta): ExTRI2 (1 up, 5 down); PMID 28147281, 36502938, 37474493
- MYO10 (myosin X): ExTRI2; PMID 34524844
- NR3C1 (nuclear receptor subfamily 3 group C member 1): ExTRI2 (0 up, 2 down); PMID 17003263

Targets with no sign in the literature, given a positive sign by the database's default rules (7):
- SNCA (synuclein alpha): ExTRI2; PMID 11431533
- TP53BP1 (tumor protein p53 binding protein 1): ExTRI2; PMID 28255090, 25422456
- UBC (ubiquitin C): ExTRI2; PMID 8901595
- ARIH1 (ariadne RBR E3 ubiquitin protein ligase 1): ExTRI2; PMID 10521492
- RNF213 (ring finger protein 213): ExTRI2; PMID 35135845
- CUL9 (cullin 9): ExTRI2; PMID 10521492
- RIPK2 (receptor interacting serine/threonine kinase 2): ExTRI2; PMID 29212706

Regulator: UBE2L3 (ubiquitin conjugating enzyme E2 L3)
